One carbon pool by folate in an organism that the file does not name
Subsystem of OptFlux repository model iCyh755, a genome-scale metabolic model of an organism that the file does not name. It holds 8 reactions and 7 genes.
The model file names no subsystems; reactions are grouped by the subsystem or pathway that their identifiers have in BiGG, VMH, KEGG or MetaCyc, so a group may be only a fragment of its pathway.

- NADP + 5-10-Methylenetetrahydrofolate <-> NADPH + 5-10-Methenyltetrahydrofolate in the cytosol. 5,10-methylenetetrahydrofolate:NADP+ oxidoreductase (EC 1.5.1.5), encoded by Cyan8802_1617.
- H2O + 5-10-Methenyltetrahydrofolate <-> H+ + 10-Formyltetrahydrofolate in the cytosol. 5,10-Methenyltetrahydrofolate 5-hydrolase(decyclizing) (EC 3.5.4.9), encoded by Cyan8802_1617.
- L-Methionyl-tRNA + 10-Formyltetrahydrofolate -> H+ + Tetrahydrofolate + N-Formylmethionyl-tRNA in the cytosol. 10-Formyltetrahydrofolate:L-methionyl-tRNA N-formyltransferase (EC 2.1.2.9), encoded by Cyan8802_1572.
- NADP + Tetrahydrofolate <-> H+ + NADPH + Dihydrofolate in the cytosol. 5,6,7,8-Tetrahydrofolate:NADP+ oxidoreductase (EC 1.5.1.3), encoded by Cyan8802_0561.
- H2O + 5-10-Methenyltetrahydrofolate -> H+ + 5-Formyltetrahydrofolate in the cytosol. S-Aminomethyldihydrolipoylprotein:(6S)-tetrahydrofolate (EC 2.1.2.10), encoded by Cyan8802_0061 or Cyan8802_3874.
- ATP + 5-Formyltetrahydrofolate -> ADP + Phosphate + 5-10-Methenyltetrahydrofolate in the cytosol. 5-Formyltetrahydrofolate cyclo-ligase (ADP-forming) (EC 6.3.3.2), encoded by Cyan8802_3767.
- 2 H+ + NADPH + 5-10-Methylenetetrahydrofolate -> NADP + 5-Methyltetrahydrofolate in the cytosol. 5-methyltetrahydrofolate:NADP+ oxidoreductase (EC 1.7.99.5), encoded by Cyan8802_2074.
- NADH + 2 H+ + 5-10-Methylenetetrahydrofolate -> NAD + 5-Methyltetrahydrofolate in the cytosol. 5-methyltetrahydrofolate:NAD+ oxidoreductase (EC 1.5.1.20), encoded by Cyan8802_2074.